MNXR180801: phospholipid: diacylglycerol acyltransferase (18:1(11Z))

Reaction: 1,2-Diacyl-sn-glycerol (1-octadecanoyl,2-(9Z)-octadecenoyl, 18:0/18:1(9Z)) + 1-(11Z)-octadecenoyl,2-(11Z)-octadecenoyl-sn-glycerol 3-phosphate = Triacylglycerol (18:0/18:1(9Z)/18:1(11Z)) + 1-octadec-11-enoyl-sn-glycerol 3-phosphate
Not balanced or not checked.
Compounds:
- 1,2-Diacyl-sn-glycerol (1-octadecanoyl,2-(9Z)-octadecenoyl, 18:0/18:1(9Z)) (MNXM145575; biggM:12dgr1801819Z)
- 1-(11Z)-octadecenoyl,2-(11Z)-octadecenoyl-sn-glycerol 3-phosphate (MNXM145833; biggM:pa18111Z18111Z)
- Triacylglycerol (18:0/18:1(9Z)/18:1(11Z)) (MNXM728763; seedM:cpd30577)
- 1-octadec-11-enoyl-sn-glycerol 3-phosphate (MNXM732146; seedM:cpd15328)

The same reaction in each source database:
- ModelSEED rxn35042 (phospholipid: diacylglycerol acyltransferase (18:1(11Z)); R_PLDAGAT1801819Z18111Z2): 1,2-Diacyl-sn-glycerol (1-octadecanoyl,2-(9Z)-octadecenoyl, 18:0/18:1(9Z)) + 1-(11Z)-octadecenoyl,2-(11Z)-octadecenoyl-sn-glycerol 3-phosphate = 1-octadec-11-enoyl-sn-glycerol 3-phosphate + Triacylglycerol (18:0/18:1(9Z)/18:1(11Z))
